Curated chemical-gene interactions, Comparative Toxicogenomics Database
Organism: Homo sapiens

The compound results in decreased activity of protein:
- ABCB11 (PMID 24014644)

Interactions in context:
- the compound inhibits the reaction [ABCB11 protein results in increased transport of Taurocholic Acid] (PMID 24014644)

Compound: pilsicainide (MeSH C042288)
